# 6-phosphofructo-2-kinase/fructose-2,6-bisphosphatase 2 (gene PFKFB2, UniProt O60825, HMDBP00804, locus 1q31); also called 6-phosphofructo-2-kinase, 6PF-2-K/Fru-2,6-P2ase 2, 6PF-2-K/Fru-2,6-P2ase heart-type isozyme, Fructose-2,6-bisphosphatase, PFK/FBPase 2

Organism: Homo sapiens
Type: enzyme
EC: 2.7.1.105, 3.1.3.46
General function: Involved in catalytic activity
Specific function: Synthesis and degradation of fructose 2,6-bisphosphate.
Domains: PGAM (PF00300), 6PF2K (PF01591)

## Reactions
reaction R02731 (experimental data)

## Pathways
Fructose and mannose metabolism (map00051); HIF-1 signaling pathway (map04066)

## Associated metabolites
2-Phosphoglyceric acid; Adenosine triphosphate; D-Fructose 2,6-bisphosphate; ADP; Phosphate; Water; Beta-D-Fructose 6-phosphate; Fructose 6-phosphate

## Gene Ontology
Biological process: small molecule metabolic process; positive regulation of insulin secretion; pyruvate metabolic process; response to glucose stimulus; glycolysis; fructose metabolic process; positive regulation of glucokinase activity; fructose 2,6-bisphosphate metabolic process; lactate metabolic process
Cellular component: cytosol
Function: binding; transferase activity, transferring phosphorus-containing groups; phosphotransferase activity, alcohol group as acceptor; atp binding; adenyl ribonucleotide binding; adenyl nucleotide binding; purine nucleoside binding; nucleoside binding; phosphofructokinase activity; transferase activity; 6-phosphofructo-2-kinase activity; catalytic activity
Molecular function: 6-phosphofructo-2-kinase activity; fructose-2,6-bisphosphate 2-phosphatase activity; ATP binding
Process: fructose 2,6-bisphosphate metabolic process; fructose metabolic process; metabolic process; hexose metabolic process; monosaccharide metabolic process; alcohol metabolic process; small molecule metabolic process

## References
PMID 15489334, PMID 16710414, PMID 18669648, PMID 19690332, PMID 17924679, PMID 19413330, PMID 9652401, PMID 11374908